Organism: Bradyrhizobium sp. (strain BTAi1 / ATCC BAA-1182)

Sub-pathway: L-histidine from 5-phospho-alpha-D-ribose 1-diphosphate
Step 1 of 9: ATP phosphoribosyltransferase, gene hisG (BBta_1680), UniProt A5ECJ5, EC 2.4.2.17
  1-(5-phospho-beta-D-ribosyl)-ATP + diphosphate = 5-phospho-alpha-D-ribose 1-diphosphate + ATP [RHEA:18473]
  Cofactors: Mg(2+)
  Regulation: Feedback inhibited by histidine.
  Location: Cytoplasm
  Evidence for the pathway: by sequence model
Step 3 of 9: Phosphoribosyl-AMP cyclohydrolase, gene hisI (BBta_5182), UniProt A5ELY1, EC 3.5.4.19
  1-(5-phospho-beta-D-ribosyl)-5'-AMP + H2O = 1-(5-phospho-beta-D-ribosyl)-5-[(5-phospho-beta-D-ribosylamino)methylideneamino]imidazole-4-carboxamide [RHEA:20049]
  Cofactors: Mg(2+), Zn(2+)
  Location: Cytoplasm
  Function: Catalyzes the hydrolysis of the adenine ring of phosphoribosyl-AMP.
  Evidence for the pathway: by sequence model
Step 4 of 9: 1-(5-phosphoribosyl)-5-[(5-phosphoribosylamino)methylideneamino] imidazole-4-carboxamide isomerase, gene hisA (BBta_0145), UniProt A5E8E8, EC 5.3.1.16
  1-(5-phospho-beta-D-ribosyl)-5-[(5-phospho-beta-D-ribosylamino)methylideneamino]imidazole-4-carboxamide = 5-[(5-phospho-1-deoxy-D-ribulos-1-ylimino)methylamino]-1-(5-phospho-beta-D-ribosyl)imidazole-4-carboxamide [RHEA:15469]
  Location: Cytoplasm
  Evidence for the pathway: by sequence model
Step 5 of 9: Imidazole glycerol phosphate synthase subunit HisF, gene hisF (BBta_0142), UniProt A5E8E5, EC 4.3.2.10
  5-[(5-phospho-1-deoxy-D-ribulos-1-ylimino)methylamino]-1-(5-phospho-beta-D-ribosyl)imidazole-4-carboxamide + L-glutamine = D-erythro-1-(imidazol-4-yl)glycerol 3-phosphate + 5-amino-1-(5-phospho-beta-D-ribosyl)imidazole-4-carboxamide + L-glutamate + H(+) [RHEA:24793]
  Location: Cytoplasm
  Evidence for the pathway: by sequence model
Step 6 of 9: Imidazoleglycerol-phosphate dehydratase, gene hisB (BBta_0148), UniProt A5E8F1, EC 4.2.1.19
  D-erythro-1-(imidazol-4-yl)glycerol 3-phosphate = 3-(imidazol-4-yl)-2-oxopropyl phosphate + H2O [RHEA:11040]
  Location: Cytoplasm
  Evidence for the pathway: by sequence model

Pathway: L-histidine biosynthesis (amino-acid biosynthesis) in Bradyrhizobium sp. (strain BTAi1 / ATCC BAA-1182).
